Ortholog: 4-guanidinobutyraldehyde dehydrogenase / NAD-dependent aldehyde dehydrogenase
KEGG ortholog K12254
Symbol: kauB
EC: 1.2.1.54, 1.2.1.-

Reactions catalysed:
* 4-Aminobutyraldehyde + NAD+ + H2O <=> 4-Aminobutanoate + NADH + H+ (R02549)
* 4-Guanidinobutanal + NAD+ + H2O <=> 4-Guanidinobutanoate + NADH + H+ (R03177)

Pathways:
* Arginine and proline metabolism (map00330)
* Metabolic pathways (map01100)

Functional classification:
* Enzymes > 1. Oxidoreductases > 1.2  Acting on the aldehyde or oxo group of donors > 1.2.1  With NAD+ or NADP+ as acceptor > 1.2.1.54  gamma-guanidinobutyraldehyde dehydrogenase

Genes in model organisms:
* Pseudomonas aeruginosa PAO1: PA5312

Cross-references:
* COG: COG1012
* GO: 0047107

References:
* Yang Z and Lu CD. Functional genomics enables identification of genes of the arginine transaminase pathway in Pseudomonas aeruginosa. J Bacteriol 189:3945-53 (2007) doi:10.1128/JB.00261-07
* Chou HT et al. Transcriptome analysis of agmatine and putrescine catabolism in Pseudomonas aeruginosa PAO1. J Bacteriol 190:1966-75 (2008) doi:10.1128/JB.01804-07
